Pathway figure: Topologically inferring pathway activity toward precise cancer classification via integrating genomic and metabolomic data: prostate cancer as a case
Paper: Topologically inferring pathway activity toward precise cancer classification via integrating genomic and metabolomic data: prostate cancer as a case. Wei Liu, et al. Sci Rep. 2015;5:13192. PMC4541321, F2
Text mining of the figure suggests these Homo sapiens genes: PRODH, IK, PRAL

Caption: The differential genes and metabolites of prostate cancer (PCA–Mets) are shown with red node labels and borders. The nodes discussed in Discussion section are marked with: ①: EC:2.5.1.22, SMS; ②: cpd: C00315, spermidine; ③: cpd: C00750, spermine; ④: EC:3.4.13.5, LAP3; ⑤: cpd:C00148, L-Proline; ⑥: EC:1.4.3.4, MAOB; ⑦: cpd:C02946, N4-Acetylaminobutanoate; ⑧ cpd:C00134, Putrescine.
